# probable aldehyde dehydrogenase (PA3504)

Organism: Pseudomonas aeruginosa PAO1
Location: Cytoplasmic
General function: oxidation-reduction process, metabolic process
Specific function: oxidoreductase activity, acting on the aldehyde or oxo group of donors, NAD or NADP as acceptor, oxidoreductase activity

## Reactions
2-Me-Branched-234-Sat-FALD + NAD+ + Water => 2-Me-Branched-234-Sat-FA + NADH + Hydrogen ion
Odd-Straight-Chain-234-Sat-FALD + NAD+ + Water => Odd-Straight-Chain-234-Sat-FA + NADH + Hydrogen ion
Aldehydes + NAD+ + Water => Carboxylates + NADH + Hydrogen ion
Aldehydes + NADP+ + Water => Carboxylates + NADPH + Hydrogen ion

## Gene Ontology
Function: oxidoreductase activity, acting on the aldehyde or oxo group of donors, NAD or NADP as acceptor; oxidoreductase activity
Process: oxidation-reduction process; metabolic process